Rienksma2014 - Genome-scale constraint-based metabolic model of M.tuberculosis (BioModels MODEL1411110000): Histidine metabolism
Organism: Mycobacterium tuberculosis
9 reactions and 10 genes.

- ATP + 5-Phospho-alpha-D-ribose 1-diphosphate → Diphosphate + 1-(5-phospho-D-ribosyl)-ATP in the cytoplasm. R01071 (EC 2.4.2.17), encoded by Rv2121c.
- H2O + 1-(5-phospho-D-ribosyl)-ATP → Diphosphate + Phosphoribosyl-AMP in the cytoplasm. R04035 (EC 3.6.1.31), encoded by Rv2122c.
- H2O + Phosphoribosyl-AMP → 5-(5-Phospho-D-ribosylaminoformimino)-1-(5-phosphoribosyl)-imidazole-4-carboxamide in the cytoplasm. R04037 (EC 3.5.4.19), encoded by Rv1606.
- 5-(5-Phospho-D-ribosylaminoformimino)-1-(5-phosphoribosyl)-imidazole-4-carboxamide → N-(5-Phospho-D-1-ribulosylformimino)-5-amino-1-(5-phospho-D-ribosyl)-4-imidazolecarboxamide in the cytoplasm. R04640 (EC 5.3.1.16), encoded by Rv1603.
- L-Glutamine + N-(5-Phospho-D-1-ribulosylformimino)-5-amino-1-(5-phospho-D-ribosyl)-4-imidazolecarboxamide → L-Glutamate + 1-(5-Phosphoribosyl)-5-amino-4-imidazolecarboxamide + D-erythro-1-(Imidazol-4-yl)glycerol 3-phosphate in the cytoplasm. R04558 (EC 2.4.2.-), encoded by Rv1602 and Rv1605.
- D-erythro-1-(Imidazol-4-yl)glycerol 3-phosphate → H2O + 3-(Imidazol-4-yl)-2-oxopropyl phosphate in the cytoplasm. R03457 (EC 4.2.1.19), encoded by Rv1601.
- L-Glutamate + 3-(Imidazol-4-yl)-2-oxopropyl phosphate ⇌ 2-Oxoglutarate + L-Histidinol phosphate in the cytoplasm. R03243 (EC 2.6.1.9), encoded by Rv3772 or Rv1600.
- H2O + L-Histidinol phosphate → Orthophosphate + L-Histidinol in the cytoplasm. R03013 (EC 3.1.3.15), encoded by Rv1601.
- H2O + 2 NAD+ + L-Histidinol → 2 H+ + 2 NADH + L-Histidine in the cytoplasm. R01158 (EC 1.1.1.23), encoded by Rv1599.